DKK1 regulation of signalling pathways
Rationale for targeting the Wnt signalling modulator Dickkopf‐1 for oncology. Michael H Kagey, et al. Br J Pharmacol. 2017 Dec;174(24):4637-4650. PMC5727329, F2

DKK1 regulation of signalling pathways. (A) DKK1 inhibition of β‐catenin‐dependent Wnt signalling. DKK1 inhibits β‐catenin‐dependent Wnt signalling by binding to the LRP5/6 co‐receptor and blocking Wnt binding, which results in β‐catenin degradation. (B) Model of DKK1 activation of β‐catenin‐independent Wnt signalling. DKK1 binding to the LRP5/6 co‐receptor shifts Wnt and the FZD receptor to β‐catenin‐independent signalling pathways. A simplified version of the β‐catenin‐independent Wnt/PCP pathway is shown as an example. (C) DKK1 activation of a non‐Wnt signalling pathway. DKK1 binds to the CKAP4 receptor and activates PI3K/Akt signalling. GSK3, glycogen synthase kinase 3; CKI, casein kinase I; β‐TrCP, β‐transducin repeat containing protein; RYK, receptor‐like tyrosine kinase; DVL, Dishevelled; ROCK, Rho‐associated protein kinase.

Candidate Homo sapiens genes, from OCR of the figure and alias matching: CTNNB1, DKK1, LRP6, LRP5, CKAP4, RYK, APC, RHOA
Candidate Mus musculus genes, from OCR of the figure and alias matching: Ctnnb1, Dkk1, Lrp6, Lrp5, Ckap4, Ryk, Apc, Rhoa
